One subsystem of OptFlux repository model iLB1027, a genome-scale metabolic model of an organism that the file does not name: 10 reactions and 60 genes.
The model file names no subsystems; reactions are grouped by the subsystem or pathway that their identifiers have in BiGG, VMH, KEGG or MetaCyc, so a group may be only a fragment of its pathway.

- 4.67 H+ [thylakoid lumen] + ADP [chloroplast] + Phosphate [chloroplast] <-> 3.67 H+ [chloroplast] + H2O [chloroplast] + ATP [chloroplast]. ATP synthase (EC 3.6.1.15, 3.6.1.3, 3.6.1.5), encoded by ((((((G_500087 and G_500068) and G_500086) and G_500067) and G_500082) and G_500084) and G_500085) and G_500083.
- 2 Photon [chloroplast] + 2 Ferredoxin (oxidized) [2Fe-2S] [chloroplast] + 2 Plastocyanin (Cu+) [thylakoid lumen] -> 2 Plastocyanin(Cu2+) [thylakoid lumen] + 2 Ferredoxin (reduced) [2Fe-2S] [chloroplast]. Photosystem I, encoded by (((((((G_500001 and G_500000) and G_500161) and G_500048) and G_500089) and G_500003) and G_500024) and G_500002) and G_500008.
- 2 H+ + 2 Ferredoxin (reduced) [2Fe-2S] + Oxygen -> 2 Ferredoxin (oxidized) [2Fe-2S] + Hydrogen peroxide in the chloroplast. Mehler reaction (EC 1.6.3.2), no gene assigned. Closed in the default model.
- 2 Ferredoxin (oxidized) [2Fe-2S] + NADPH -> H+ + 2 Ferredoxin (reduced) [2Fe-2S] + NADP+ in the chloroplast. Ferredoxin/NADPH oxidase, encoded by ((((((G_500064 and G_301158) and G_303495) or ((G_500064 and G_304042) and G_303495)) or ((G_500064 and G_304053) and G_303495)) or ((G_500064 and G_305104) and G_303495)) or ((G_500064 and G_304607) and G_303495)) or ((G_500064 and G_308692) and G_303495).
- 2 H+ [chloroplast] + 2 Ferredoxin (reduced) [2Fe-2S] [chloroplast] + Plastoquinone, reduced [thylakoid lumen] -> Plastoquinone, reduced [thylakoid lumen] + 2 Ferredoxin (oxidized) [2Fe-2S] [chloroplast]. Cyclic electron flow, encoded by (G_303753 and G_302864) and G_500064.
- 2 Plastoquinone, reduced [thylakoid lumen] + Oxygen [chloroplast] -> 2 H2O [chloroplast] + 2 Plastoquinone, reduced [thylakoid lumen]. Plastid terminal oxidase, encoded by G_303250 or G_306668. Closed in the default model.
- 4 Photon [chloroplast] + 2 H2O [thylakoid lumen] + 4 H+ [chloroplast] + 2 Plastoquinone, reduced [thylakoid lumen] -> 2 Plastoquinone, reduced [thylakoid lumen] + Oxygen [thylakoid lumen] + 4 H+ [thylakoid lumen]. Photosystem II, encoded by (((((((((((((((((((G_500112 and G_500040) and G_500022) and G_500023) and G_500012) and G_500013) and G_500037) and G_500004) and G_500025) and G_500014) and G_301008) and G_311984) and G_303980) and G_500039) and G_500119) and G_310949) and G_500162) and G_500019) and G_305667) and G_302782) and G_500038.
- 1.95 Plastocyanin(Cu2+) [thylakoid lumen] + Plastoquinone, reduced [thylakoid lumen] + 1.95 H+ [chloroplast] + 0.0125 Oxygen [chloroplast] -> 3.9 H+ [thylakoid lumen] + 0.025 H2O [chloroplast] + Plastoquinone, reduced [thylakoid lumen] + 1.95 Plastocyanin (Cu+) [thylakoid lumen]. cytochrome b6/f complex, encoded by (((((((G_500065 and G_500046) and G_302208) and G_500045) and G_500026) and G_500009) and G_500035) and G_500036) or (((((((G_500065 and G_500046) and G_302258) and G_500045) and G_500026) and G_500009) and G_500035) and G_500036).
- H+ [chloroplast] + NADH [chloroplast] + Plastoquinone, reduced [thylakoid lumen] -> Plastoquinone, reduced [thylakoid lumen] + NAD+ [chloroplast]. NADH:plastoquinone reductase (non-electrogenic), encoded by G_303175. Closed in the default model.
- 1.025 H+ + 2 Ferredoxin (reduced) [2Fe-2S] + 0.025 Oxygen + 0.975 NADP+ -> 2 Ferredoxin (oxidized) [2Fe-2S] + 0.025 Hydrogen peroxide + 0.975 NADPH in the chloroplast. Ferredoxin/NADP+ reductase (EC 1.18.1.2), encoded by ((((((G_500064 and G_301158) and G_303495) or ((G_500064 and G_304042) and G_303495)) or ((G_500064 and G_304053) and G_303495)) or ((G_500064 and G_305104) and G_303495)) or ((G_500064 and G_304607) and G_303495)) or ((G_500064 and G_308692) and G_303495).

Genes: G_500001, G_500000, G_500161, G_500048, G_500089, G_500003, G_500024, G_500002, G_500008, G_303250, G_306668, G_500064, G_301158, G_303495, G_304042, G_304053, G_305104, G_304607, G_308692, G_303753, G_302864, G_500112, G_500040, G_500022, G_500023, G_500012, G_500013, G_500037, G_500004, G_500025, G_500014, G_301008, G_311984, G_303980, G_500039, G_500119, G_310949, G_500162, G_500019, G_305667, G_302782, G_500038, G_303175, G_500087, G_500068, G_500086, G_500067, G_500082, G_500084, G_500085, G_500083, G_500065, G_500046, G_302208, G_500045, G_500026, G_500009, G_500035, G_500036, G_302258

Subsystem: Photosynthesis